Organism: Homo sapiens
Source: HGNC, mainclass

Members (6):
1. ANP32A, APEX1, HMGB2, NME1, SET, TREX1

Category: SET complex